A KEGG ortholog group

Functional classification
* KEGG Orthology (KO) > Not Included in Pathway or Brite > Unclassified: genetic information processing > Viral proteins

This ortholog is Demerecviridae homing endonuclease.
KEGG ortholog K27404
